SMC
Organism: Homo sapiens
Source: UniProt family, family

Members (9):
1. RAD50, SMC1A, SMC1B, SMC2, SMC3, SMC4, SMC5, SMC6, SMCHD1